Chronic postoperative pain induces contextual fear extinction dysfunction through hippocampal NMDAR/BDNF/TrkB signaling pathway in mice
Chronic postoperative pain induces contextual fear extinction dysfunction through hippocampal NMDAR/BDNF/TrkB signaling pathway in mice. Jiawei Zhang, et al. Transl Psychiatry. 2025;15(NA). PMC12174340, F7

Chronic pain causes inhibition of the NMDARs/ERK/CREB signaling pathway, resulting in inhibition of the BDNF/TrkB signaling pathway, down-regulation of PSD-95 expression and reduction of synaptic activity, thereby inducing fear extinction dysfunction

Text mining of the figure suggests these Homo sapiens genes: BDNF, BDNF-AS, DLG4, EPHB2, MAPK1, MAPK3, CREB1, CREB3, CREB5, CREB3L1, CREB3L2, CREB3L3, CREB3L4, CREM, ATF1, ATF2
